Relations of Homo sapiens CREBL2 in Comparative Toxicogenomics Database, through Pathway Commons

CREBL2 is affected by aflatoxin B1 [PMID 30157460]; aristolochic acid A [PMID 33212167]; atrazine [PMID 22378314]; carbamazepine [PMID 25979313]; cisplatin [PMID 27594783]; crocidolite asbestos [PMID 25351596]; dicrotophos [PMID 28302478]; disodium selenite [PMID 18175754]; doxorubicin [PMID 29803840]; ethyl methanesulfonate [PMID 23649840]; formaldehyde [PMID 23649840]; indometacin [PMID 16984733]; methyl methanesulfonate [PMID 23649840]; methylmercury chloride [PMID 28001369]; sunitinib [PMID 31533062]; testosterone [PMID 33359661]; valproic acid [PMID 23179753].